# Lipoyl-AMP
KEGG compound C16238

## Properties
  Formula: C18H26N5O8PS2
  Exact mass: 535.0960
  Mol weight: 535.54

## Reactions
  ATP + (R)-Lipoate <=> Diphosphate + Lipoyl-AMP (R07770, EC 6.3.1.20)
  Lipoyl-AMP + [Lipoyl-carrier protein]-L-lysine <=> Protein N6-(lipoyl)lysine + AMP (R07771, EC 6.3.1.20)
  Lipoyl-AMP + Lipoyl-carrier protein E2 <=> Enzyme N6-(lipoyl)lysine + AMP (R12450)

## Pathways
  Lipoic acid metabolism (map00785)
  Metabolic pathways (map01100)

## Cross-references
  PubChem: 47205546
  ChEBI: 55451
  PDB-CCD: LAQ[PDBj]
  NIKKAJI: J2.799.182C
